Class: enzyme

Ligands:
- daminozide (inhibitor, inhibition; pIC50 5.7; human; PMID 22724510)

Target: lysine demethylase 7A
Family: Histone demethylases
Genes: human KDM7A; mouse Kdm7a